Category: Seizures, Somatosensory
Organism: Homo sapiens
Source: DisGeNet, disease

Members (99):
1. ABAT, ABCC2, ACAT1, ACHE, ADORA2A, ADRA1B, AGT, ALAD, ALPL, APEX1, APOE, ATP7A, BCHE, BDNF, CAT, CCK, CDKL5, CHAT, CHRM1, CHRNA3, CHRNA4, CHRNA5, CHRNA7, CHRNB4, CLU, CNNM2, CNR1, CRH, CYP11A1, DRD1, DRD2, DRD3, FAAH, FGF2, FOS, FOXG1, GABRA5, GAD2, GAMT, GHRL, GNB3, GRIK1, HCN1, HTR1A, HTR1B, IDH2, IFNB1, IL1B, IL6, IMPA1
2. INS, KCNA2, KCNJ11, KCNQ2, LEP, LETM1, MECP2, MIB1, MPDZ, MT3, NGF, NGFR, NOS1, NOS2, NPY, NRP2, OPRK1, OPRM1, OXT, PAM, PDYN, PIGM, PLPPR1, PNKP, POLG, POMC, PRKCD, PTGS2, PVALB, RBFOX1, REST, SIGMAR1, SLC12A5, SLC17A7, SLC1A1, SLC2A1, SLC30A1, SLC6A1, SLC6A2, SLC8A1, SLC8A3, SOD2, SST, SSTR2, SYN2, TCF4, TRH, TSC1, TSC2